Relations of Homo sapiens CNOT1 in Comparative Toxicogenomics Database, through Pathway Commons
Gene-to-gene relations here were derived automatically, often by joining two papers through a shared chemical. They need not mean that one gene acts on the other.

CNOT1 has its state changed by ADIPOQ [PMID 19081562, 29389661]; AKR1C3 [PMID 19010312, 20036328, 29389661]; AQP7 [PMID 11972053, 32406909]; AQP9 [PMID 11972053, 19341753, 32406909]; AS3MT [PMID 28537708, 32406909]; BMP15 [PMID 22366471, 29389661]; BMP2 [PMID 23313114, 29389661]; CGA [PMID 19501113, 20378682, 22451503, 29389661]; CGB3 [PMID 8263139, 18191855, 19368227, 20130263, 22429990, 22461451 and 2 more]; CGB5 [PMID 8263139, 18191855, 19368227, 20130263, 22429990, 22461451 and 2 more]; CGB8 [PMID 8263139, 18191855, 19368227, 20130263, 22429990, 22461451 and 2 more]; COMT [PMID 15288375, 29389661]; CTSL [PMID 23968587, 32406909]; CYP19A1 [PMID 9435150, 16024248, 16030167, 16054388, 16569475, 21259292 and 4 more]; CYP1A1 [PMID 29389661, 31374317]; CYP2C19 [PMID 9714305, 29389661]; ESR1 [PMID 16061840, 29389661]; ESRRA [PMID 20351196, 29389661]; FGF8 [PMID 29389661]; FGF9 [PMID 22798350, 29389661]; FSHB [PMID 8263139, 17028438, 18535249, 19081562, 19501113, 22067323 and 12 more]; GDF9 [PMID 22366471, 29389661]; GSTO1 [PMID 16930657, 32406909]; HSD17B1 [PMID 16054388, 18855374, 29389661]; HSD17B12 [PMID 16166196, 17280614, 17641292, 29389661].
CNOT1 has its state changed by HSD17B2 [PMID 16054388, 29389661]; HSD17B4 [PMID 16054388, 29389661]; HSD17B7 [PMID 16054388, 29389661]; IGF1 [PMID 17656051, 19081562, 21239528, 21315524, 22798350, 23152920 and 2 more]; IGF2 [PMID 24055520, 29389661]; LHB [PMID 8263139, 19394185, 23433069, 29389661]; NAMPT [PMID 23315983, 29389661]; OGA; PNP [PMID 12928150, 19248796, 32406909]; PRL [PMID 2943108, 12650681, 29389661]; SLCO1B1 [PMID 16479312, 32406909]; SULT1E1 [PMID 29389661]; TGFB1 [PMID 18635743, 29389661]; TNF [PMID 16030167, 29389661].
CNOT1 is affected by 1-chloro-2,4-dinitrobenzene; 17beta-estradiol [PMID 23019147, 29389661]; 17beta-hydroxy-17-methylestra-4,9,11-trien-3-one [PMID 28751236]; 2,3,7,8-tetrachlorodibenzodioxine [PMID 12377990, 21786751, 34747641]; 2-methylcholine [PMID 21179406]; 3,3',5,5'-tetrabromobisphenol A [PMID 31675489]; 4,4'-sulfonyldiphenol [PMID 28751236, 29389661]; Arsenic [PMID 25304211]; aflatoxin B1 [PMID 27153756]; aristolochic acid A [PMID 33212167]; arsenite(3-) [PMID 32406909]; benzo[a]pyrene diol epoxide I [PMID 19150397]; bisphenol A [PMID 28751236, 29389661, 31601247, 37567409]; bisphenol F [PMID 31601247]; caffeine [PMID 35688186]; cyproterone acetate [PMID 28751236]; dicrotophos [PMID 28302478]; doxorubicin [PMID 29803840]; enzyme inhibitor [PMID 23301498]; fulvestrant [PMID 31601247]; ivermectin [PMID 32959892]; lead(0) [PMID 28903495]; ribonucleotide; sodium arsenite [PMID 28595984, 36209798]; tamoxifen [PMID 23665804].
CNOT1 is affected by valproic acid [PMID 23179753, 25979313].
CNOT1 is in a complex with AR; ESR1; G3BP1.